Caption: Biosynthetic pathway of azoxy bond. a HPLC analysis of in vitro non-enzymatic reactions at 370 nm. Reactions were performed in 20 mM HEPES buffer (pH 7). (i) Standard 8; (ii) standard 7; (iii) standard 9; (iv) 8 in buffer for 1 min; (v) 8 with 10 eq NADH in buffer for 1 min; (vi) 8 with 10 eq NAD+ in buffer for 1 min; (vii) 8 with 10 eq NAD+ and 10 eq NADH in buffer for 1 min; (viii) 7 in buffer for 1 min; (ix) 7 with 10 eq NAD+ in buffer for 1 min; (x) 7 with 10 eq NADH in buffer for 1 min; (xi) 7 with 10 eq NAD+ and 10 eq NADH in buffer for 1 min; (xii) 7 + 8 in buffer for 1 min; (xiii) 7 + 8 with 10 eq NAD+ and 10 eq NADH in buffer for 1 min. b Biosynthetic scheme of 9 from 6. AzoC enzymatically oxidizes 6 to 8, and then NAD+/NADH induces non-enzymatic reciprocal transformation between 7 and 8. 9 is then formed during the redox reaction process. c Proposed radical biosynthetic mechanism of azoxy bond from nitroso group
Paper: Molecular mechanism of azoxy bond formation for azoxymycins biosynthesis. Yuan-Yang Guo, et al. Nat Commun. 2019;10:4420. PMC6783550, F3
Pathway figure: Biosynthetic pathway of azoxy bond
